A lipid-related gene of Homo sapiens (LIPID MAPS Proteome Database).

EC Number: 3.2.1.18
Summary: This gene belongs to a family of glycohydrolytic enzymes which remove sialic acid residues from glycoproteins and glycolipids. Expression studies in COS7 cells confirmed that this gene encodes a functional sialidase. Its cytosolic localization was demonstrated by cell fractionation experiments. [provided by RefSeq, Jul 2008]
Catalytic Activity: Hydrolysis of alpha-(2->3)-, alpha-(2->6)-, alpha-(2->8)- glycosidic linkages of terminal sialic acid residues in oligosaccharides, glycoproteins, glycolipids, colominic acid and synthetic substrates. {ECO
Function: Catalyzes the removal of sialic acid (N-acetylneuraminic acid) moities from glycoproteins, oligosaccharides and gangliosides. {ECO
Similarity: Belongs to the glycosyl hydrolase 33 family.
Similarity: Contains 2 BNR repeats.
Subcellular Location: Cytoplasm .
Tissue Specificity: Expressed in skeletal muscle, fetal liver and embryonic carcinoma cell line NT2-D1.
KEGG pathways: Sphingolipid metabolism
Reactome pathways: Glycosphingolipid metabolism; Sialic acid metabolism; Synthesis of substrates in N-glycan biosythesis
GO function: exo-alpha-(2->3)-sialidase activity (IDA); exo-alpha-(2->6)-sialidase activity (IEA); exo-alpha-(2->8)-sialidase activity (IEA)
GO process: ganglioside catabolic process (IDA); glycosphingolipid metabolic process (TAS); oligosaccharide catabolic process (IDA); small molecule metabolic process (TAS); sphingolipid metabolic process (TAS)
GO component: cytoplasm (TAS); cytosol (TAS)
Domains: Sialidase family; Sialidase-2; Sialidases

The entry described above is NEU2, sialidase 2 (cytosolic sialidase) (Homo sapiens).